MNXR147498: N-Long-chain-fatty-acyl-L-glutamate amidohydrolase

Reaction: Long-chain carboxylate (MNXM726860) + L-glutamate (MNXM741173) = N-Long-chain-fatty-acyl-L-glutamate (MNXM736750) + H2O (WATER)
Not balanced or not checked.
EC numbers: 3.5.1.55 (long-chain-fatty-acyl-glutamate deacylase)

The same reaction in each source database:
- ModelSEED rxn06083 (N-Long-chain-fatty-acyl-L-glutamate amidohydrolase; R02040): H2O + N-Long-chain-fatty-acyl-L-glutamate = L-Glutamate + Long-chain carboxylate
